Organism: Homo sapiens

Steps (the source gives no order; links and order are inferred where one step's product is used by another):

(1) Complex assembly
Reaction: SHP2 (PTPN11) + PDGF-BB/PDGFRB (dimer) {active, form 1} [integral to membrane] → PDGF-BB/PDGFRB (dimer)/SHP2 {active} [integral to membrane]
Where:
  PDGF-BB/PDGFRB (dimer) {active, form 1} = complex of 2 PDGFB, 2 PDGFRB {O4'-phospho-L-tyrosine at 579, O4'-phospho-L-tyrosine at 581, O4'-phospho-L-tyrosine at 716, O4'-phospho-L-tyrosine at 740, O4'-phospho-L-tyrosine at 751, O4'-phospho-L-tyrosine at 763, O4'-phospho-L-tyrosine at 771, O4'-phospho-L-tyrosine at 775, O4'-phospho-L-tyrosine at 857, O4'-phospho-L-tyrosine at 1009, O4'-phospho-L-tyrosine at 1021}
  PDGF-BB/PDGFRB (dimer)/SHP2 {active} = complex of 2 PDGFB, 2 PDGFRB {O4'-phospho-L-tyrosine at 579, O4'-phospho-L-tyrosine at 581, O4'-phospho-L-tyrosine at 716, O4'-phospho-L-tyrosine at 740, O4'-phospho-L-tyrosine at 751, O4'-phospho-L-tyrosine at 763, O4'-phospho-L-tyrosine at 771, O4'-phospho-L-tyrosine at 775, O4'-phospho-L-tyrosine at 857, O4'-phospho-L-tyrosine at 1009, O4'-phospho-L-tyrosine at 1021}, SHP2 (PTPN11) {O4'-phospho-L-tyrosine at 542}
References, PMID: 8890167, 10391677, 8264620, 11896619
Leads to: step 4, step 2

(2) Complex assembly
Reaction: PDGF-BB/PDGFRB (dimer)/SHP2 {active} [integral to membrane] + GRB2/SOS1 {form 1} [cytoplasm] → PDGF-BB/PDGFRB (dimer)/GRB2/SOS1/SHP2 {active} [integral to membrane]
Where:
  GRB2/SOS1 {form 1} = complex of Grb2, SOS1
  PDGF-BB/PDGFRB (dimer)/GRB2/SOS1/SHP2 {active} = complex of 2 PDGFB, 2 PDGFRB {O4'-phospho-L-tyrosine at 579, O4'-phospho-L-tyrosine at 581, O4'-phospho-L-tyrosine at 716, O4'-phospho-L-tyrosine at 740, O4'-phospho-L-tyrosine at 751, O4'-phospho-L-tyrosine at 763, O4'-phospho-L-tyrosine at 771, O4'-phospho-L-tyrosine at 775, O4'-phospho-L-tyrosine at 857, O4'-phospho-L-tyrosine at 1009, O4'-phospho-L-tyrosine at 1021}, SOS1 {active}, SHP2 (PTPN11) {O4'-phospho-L-tyrosine at 542}, Grb2
References, PMID: 8264620
Leads to: step 3

(3)
Reaction: RAS family/GDP {inactive} + GTP → GDP + RAS family/GDP {active} [plasma membrane]
Catalyst: PDGF-BB/PDGFRB (dimer)/GRB2/SOS1/SHP2 {active} [integral to membrane]
Where:
  RAS family/GDP {inactive} = complex of GDP, RAS family
  RAS family = any of H-RAS isoform 2 (HRAS), K-RAS isoform 2A (KRAS), H-RAS isoform 1 (HRAS), K-RAS isoform 2B (KRAS), N-RAS (NRAS)
  RAS family/GDP {active} = complex of RAS family, GTP
References, PMID: 2122974, 10391677, 8264620, 7622571

(4)
Reaction: PAG1 {active, O4'-phospho-L-tyrosine} → PAG1 {inactive}
Catalyst: PDGF-BB/PDGFRB (dimer)/SHP2 {active} [integral to membrane]
Activators (+): the process protein tyrosine phosphatase activity
References, PMID: 14967142

(5) Transport with reaction
Reaction: SHP2 (PTPN11) → SHP2 (PTPN11) {active} [plasma membrane]
Catalyst: EGFR/EGFR/EGF/EGF/GNAI1/GNAI3/GAB1 {active, form 2} [integral to membrane]
Where:
  EGFR/EGFR/EGF/EGF/GNAI1/GNAI3/GAB1 {active, form 2} = complex of 2 EGF, GNAI1, GAB1 {O4'-phospho-L-tyrosine at 446, O4'-phospho-L-tyrosine at 472, O4'-phospho-L-tyrosine at 527, O4'-phospho-L-tyrosine at 589, O4'-phospho-L-tyrosine at 659}, GNAI3, 2 EGFR {O4'-phospho-L-tyrosine at 1016, O4'-phospho-L-tyrosine at 1069, O4'-phospho-L-tyrosine at 1092, O4'-phospho-L-tyrosine at 1110, O4'-phospho-L-tyrosine at 1172, O4'-phospho-L-tyrosine at 1197}
References, PMID: 11134009
Leads to: step 11, step 13, step 15

(6) Complex assembly
Reaction: SHP2 (PTPN11) + IL2/IL2R alpha/beta/gamma/JAK1/LCK/JAK3/SHC/GRB2/SOS1/GAB2 → IL2/IL2R alpha/beta/gamma/JAK1/LCK/JAK3/SHC/GRB2/SOS1/GAB2/SHP2 {active} [integral to membrane]
Where:
  IL2/IL2R alpha/beta/gamma/JAK1/LCK/JAK3/SHC/GRB2/SOS1/GAB2 = complex of JAK3 {active, O4'-phospho-L-tyrosine at 980, O4'-phospho-L-tyrosine at 981}, JAK1 {active, O4'-phospho-L-tyrosine at 1022, O4'-phospho-L-tyrosine at 1023}, SHC (SHC1) {O-phospho-L-serine, O4'-phospho-L-tyrosine at 349, O4'-phospho-L-tyrosine at 350, O4'-phospho-L-tyrosine at 427}, 2 GAB2 {O4'-phospho-L-tyrosine at 614, O4'-phospho-L-tyrosine at 643}, IL2, IL2R beta (IL2RB) {O4'-phospho-L-tyrosine at 364, O4'-phospho-L-tyrosine at 381, O4'-phospho-L-tyrosine at 384, O4'-phospho-L-tyrosine at 387, O4'-phospho-L-tyrosine at 418, O4'-phospho-L-tyrosine at 536}, IL2R gamma (IL2RG) {O4'-phospho-L-tyrosine}, Lck {active, O4'-phospho-L-tyrosine at 394}, Grb2, IL2R alpha (IL2RA), SOS1
  IL2/IL2R alpha/beta/gamma/JAK1/LCK/JAK3/SHC/GRB2/SOS1/GAB2/SHP2 {active} = complex of JAK3 {active, O4'-phospho-L-tyrosine at 980, O4'-phospho-L-tyrosine at 981}, JAK1 {active, O4'-phospho-L-tyrosine at 1022, O4'-phospho-L-tyrosine at 1023}, SHC (SHC1) {O-phospho-L-serine, O4'-phospho-L-tyrosine at 349, O4'-phospho-L-tyrosine at 350, O4'-phospho-L-tyrosine at 427}, GAB2 {O4'-phospho-L-tyrosine at 614, O4'-phospho-L-tyrosine at 643}, SHP2 (PTPN11) {O4'-phospho-L-tyrosine}, IL2R beta (IL2RB) {O4'-phospho-L-tyrosine at 364, O4'-phospho-L-tyrosine at 381, O4'-phospho-L-tyrosine at 384, O4'-phospho-L-tyrosine at 387, O4'-phospho-L-tyrosine at 418, O4'-phospho-L-tyrosine at 536}, IL2R gamma (IL2RG) {O4'-phospho-L-tyrosine}, Lck {active, O4'-phospho-L-tyrosine at 394}, Grb2, IL2R alpha (IL2RA), IL2 {O-glycosyl-L-threonine at 23}, SOS1
References, PMID: 9590209, 9973481, 15170389, 10849428
Leads to: step 7

(7) Complex assembly
Reaction: IL2/IL2R alpha/beta/gamma/JAK1/LCK/JAK3/SHC/GRB2/SOS1/GAB2/SHP2 {active} [integral to membrane] + PI3K {form 2} → IL2/IL2R alpha/beta/gamma/JAK1/LCK/JAK3/SHC/GAB2/GRB2/SOS1/SHP2/PI3K {active} [integral to membrane]
Catalyst: RhoA/GTP {active}
Where:
  PI3K {form 2} = complex of P110-alpha (PIK3CA), PIK3R1
  IL2/IL2R alpha/beta/gamma/JAK1/LCK/JAK3/SHC/GAB2/GRB2/SOS1/SHP2/PI3K {active} = complex of P110-alpha (PIK3CA), JAK3 {active, O4'-phospho-L-tyrosine at 980, O4'-phospho-L-tyrosine at 981}, JAK1 {active, O4'-phospho-L-tyrosine at 1022, O4'-phospho-L-tyrosine at 1023}, SHC (SHC1) {O-phospho-L-serine, O4'-phospho-L-tyrosine at 349, O4'-phospho-L-tyrosine at 350, O4'-phospho-L-tyrosine at 427}, PIK3R1 {O4'-phospho-L-tyrosine}, GAB2 {O4'-phospho-L-tyrosine at 614, O4'-phospho-L-tyrosine at 643}, SHP2 (PTPN11) {O4'-phospho-L-tyrosine}, IL2R beta (IL2RB) {O4'-phospho-L-tyrosine at 364, O4'-phospho-L-tyrosine at 381, O4'-phospho-L-tyrosine at 384, O4'-phospho-L-tyrosine at 387, O4'-phospho-L-tyrosine at 418, O4'-phospho-L-tyrosine at 536}, IL2R gamma (IL2RG) {O4'-phospho-L-tyrosine}, Lck {active, O4'-phospho-L-tyrosine at 394}, Grb2, IL2R alpha (IL2RA), IL2 {O-glycosyl-L-threonine at 23}, SOS1
  RhoA/GTP {active} = complex of GTP, RHOA
References, PMID: 8025955, 1655887, 10982827, 9029085, 7509794, 10849428
Leads to: step 8, step 9

(8)
Reaction: MEK1-2 → MEK1-2 {active}
Takes place in: cytoplasm
Catalyst: IL2/IL2R alpha/beta/gamma/JAK1/LCK/JAK3/SHC/GAB2/GRB2/SOS1/SHP2/PI3K {active} [integral to membrane] | RAF1 {active, O-phospho-L-threonine at 268, O-phospho-L-serine at 621}
Where:
  MEK1-2 = any of MEK1 (MAP2K1), MEK2 (MAP2K2)
  MEK1-2 {active} = any of MEK1 (MAP2K1), MEK2 (MAP2K2)
References, PMID: 7760801, 12543077, 10962581

(9) Complex assembly
Inputs: IL2/IL2R alpha/beta/gamma/JAK1/LCK/JAK3/SHC/GAB2/GRB2/SOS1/SHP2/PI3K {active}
Takes place in: integral to membrane

(10) Transport with reaction
Reaction: SHP2 (PTPN11) → SHP2 (PTPN11) {active} [plasma membrane]
Catalyst: EGFR/EGFR/EGF/EGF/GRB2/GAB1 {active, form 2} [integral to membrane]
Where:
  EGFR/EGFR/EGF/EGF/GRB2/GAB1 {active, form 2} = complex of 2 EGF, GAB1 {O4'-phospho-L-tyrosine at 446, O4'-phospho-L-tyrosine at 472, O4'-phospho-L-tyrosine at 527, O4'-phospho-L-tyrosine at 589, O4'-phospho-L-tyrosine at 659}, Grb2, 2 EGFR {O4'-phospho-L-tyrosine at 1016, O4'-phospho-L-tyrosine at 1069, O4'-phospho-L-tyrosine at 1092, O4'-phospho-L-tyrosine at 1110, O4'-phospho-L-tyrosine at 1172, O4'-phospho-L-tyrosine at 1197}
References, PMID: 11134009
Leads to: step 11, step 13, step 15

(11)
Reaction: EGFR/EGFR/EGF/EGF/GRB2/GAB1 {active, form 2} → EGFR/EGFR/EGF/EGF/GRB2/GAB1 {active, form 1}
Takes place in: integral to membrane
Catalyst: SHP2 (PTPN11) {active} [plasma membrane]
Activators (+): the process protein tyrosine phosphatase activity
Where:
  EGFR/EGFR/EGF/EGF/GRB2/GAB1 {active, form 1} = complex of 2 EGF, Grb2, 2 EGFR {O4'-phospho-L-tyrosine at 1016, O4'-phospho-L-tyrosine at 1069, O4'-phospho-L-tyrosine at 1092, O4'-phospho-L-tyrosine at 1110, O4'-phospho-L-tyrosine at 1172, O4'-phospho-L-tyrosine at 1197}, GAB1 {O4'-phospho-L-tyrosine at 527, O4'-phospho-L-tyrosine at 659}
References, PMID: 12024020, 15574420
Leads to: step 12

(12) Complex assembly
Inputs: EGFR/EGFR/EGF/EGF/GRB2/GAB1 {active, form 1}
Takes place in: integral to membrane

(13)
Reaction: EGFR/EGFR/EGF/EGF/GNAI1/GNAI3/GAB1 {active, form 1} → EGFR/EGFR/EGF/EGF/GNAI1/GNAI3/GAB1 {active, form 3}
Takes place in: integral to membrane
Catalyst: SHP2 (PTPN11) {active} [plasma membrane]
Activators (+): the process protein tyrosine phosphatase activity
Where:
  EGFR/EGFR/EGF/EGF/GNAI1/GNAI3/GAB1 {active, form 1} = complex of 2 EGF, GAB1 {active, O4'-phospho-L-tyrosine at 446, O4'-phospho-L-tyrosine at 472, O4'-phospho-L-tyrosine at 527, O4'-phospho-L-tyrosine at 589, O4'-phospho-L-tyrosine at 659}, GNAI1, GNAI3, 2 EGFR {O4'-phospho-L-tyrosine at 1016, O4'-phospho-L-tyrosine at 1069, O4'-phospho-L-tyrosine at 1092, O4'-phospho-L-tyrosine at 1110, O4'-phospho-L-tyrosine at 1172, O4'-phospho-L-tyrosine at 1197}
  EGFR/EGFR/EGF/EGF/GNAI1/GNAI3/GAB1 {active, form 3} = complex of 2 EGF, GNAI1, GAB1 {inactive, O4'-phospho-L-tyrosine at 527, O4'-phospho-L-tyrosine at 659}, 2 EGFR {active, O4'-phospho-L-tyrosine at 1016, O4'-phospho-L-tyrosine at 1069, O4'-phospho-L-tyrosine at 1092, O4'-phospho-L-tyrosine at 1110, O4'-phospho-L-tyrosine at 1172, O4'-phospho-L-tyrosine at 1197}, GNAI3
References, PMID: 12024020, 15574420
Leads to: step 14

(14) Complex assembly
Inputs: EGFR/EGFR/EGF/EGF/GNAI1/GNAI3/GAB1 {active, form 3}
Takes place in: integral to membrane

(15)
Reaction: EGFR/EGFR/EGF/EGF {active, form 4} → EGFR/EGFR/EGF/EGF {active, form 6}
Takes place in: integral to membrane
Catalyst: SHP2 (PTPN11) {active} [plasma membrane]
Activators (+): the process protein tyrosine phosphatase activity
Where:
  EGFR/EGFR/EGF/EGF {active, form 4} = complex of 2 EGF, 2 EGFR {O4'-phospho-L-tyrosine at 1016, O4'-phospho-L-tyrosine at 1069, O4'-phospho-L-tyrosine at 1092, O4'-phospho-L-tyrosine at 1110, O4'-phospho-L-tyrosine at 1172, O4'-phospho-L-tyrosine at 1197}
  EGFR/EGFR/EGF/EGF {active, form 6} = complex of 2 EGF, 2 EGFR {O4'-phospho-L-tyrosine at 1069, O4'-phospho-L-tyrosine at 1092, O4'-phospho-L-tyrosine at 1110, O4'-phospho-L-tyrosine at 1172, O4'-phospho-L-tyrosine at 1197}
References, PMID: 9642214, 14560030, 10411909
Leads to: step 16

(16) Complex assembly
Inputs: EGFR/EGFR/EGF/EGF {active, form 6}
Takes place in: integral to membrane

(17) Complex assembly
Reaction: SHP2 (PTPN11) + FRS2 family-active {active} → FRS2 family/SHP2
Catalyst: NGF/NGFR-active {active} [endosome]
Where:
  FRS2 family-active {active} = any of FRS2beta (FRS3) {active, N-myristoyl-glycine at 2, O4'-phospho-L-tyrosine at 417, O4'-phospho-L-tyrosine at 455}, Frs2 {active, N-myristoyl-glycine at 2, O4'-phospho-L-tyrosine at 196, O4'-phospho-L-tyrosine at 306, O4'-phospho-L-tyrosine at 349, O4'-phospho-L-tyrosine at 392, O4'-phospho-L-tyrosine at 436}
  FRS2 family/SHP2 = complex of FRS2 family-active {active}, SHP2 (PTPN11) {O4'-phospho-L-tyrosine}
  NGF/NGFR-active {active} = any of NGF (dimer)/TRKA {active}, NT3 (dimer)/TRKC {active}, BDNF (dimer)/TRKB {active, form 2}, NT-4/5 (dimer)/TRKB {active}
  NGF (dimer)/TRKA {active} = complex of 2 TRKA (NTRK1) {N4-glycosyl-L-asparagine, O4'-phospho-L-tyrosine at 490, O4'-phospho-L-tyrosine at 670, O4'-phospho-L-tyrosine at 674, O4'-phospho-L-tyrosine at 675, O4'-phospho-L-tyrosine at 785}, 2 NGF
  NT3 (dimer)/TRKC {active} = complex of 2 TRKC (NTRK3) {N4-glycosyl-L-asparagine, O4'-phospho-L-tyrosine at 516, O4'-phospho-L-tyrosine at 705, O4'-phospho-L-tyrosine at 709, O4'-phospho-L-tyrosine at 710, O4'-phospho-L-tyrosine at 820}, 2 NT3 (NTF3)
  BDNF (dimer)/TRKB {active, form 2} = complex of 2 TRKB (NTRK2) {O4'-phospho-L-tyrosine at 576, O4'-phospho-L-tyrosine at 702, O4'-phospho-L-tyrosine at 706, O4'-phospho-L-tyrosine at 707, O4'-phospho-L-tyrosine at 817}, 2 BDNF
  NT-4/5 (dimer)/TRKB {active} = complex of 2 TRKB (NTRK2) {N4-glycosyl-L-asparagine, O4'-phospho-L-tyrosine at 516, O4'-phospho-L-tyrosine at 702, O4'-phospho-L-tyrosine at 706, O4'-phospho-L-tyrosine at 707, O4'-phospho-L-tyrosine at 817}, 2 NT-4/5 (NTF4)
References, PMID: 9632781, 16697063
Leads to: step 18

(18) Complex assembly
Inputs: FRS2 family/SHP2

(19)
Reaction: p190RhoGAP (ARHGAP35) {active, O4'-phospho-L-tyrosine} → p190RhoGAP (ARHGAP35) {inactive}
Catalyst: SHP2 (PTPN11)
Activators (+): the process protein tyrosine phosphatase activity
References, PMID: 11114521, 15169898
Leads to: step 20

(20)
Inputs: p190RhoGAP (ARHGAP35) {inactive}

(21)
Reaction: SHP2 (PTPN11) → SHP2 (PTPN11) {active, O4'-phospho-L-tyrosine}
Catalyst: IGF-1R heterotetramer/IGF1/IRS1 {form 2} [caveola]
Where:
  IGF-1R heterotetramer/IGF1/IRS1 {form 2} = complex of 2 IGF1, 2 IGF-1R alpha (IGF1R), 2 IGF-1R beta (IGF1R), IRS1 {active, O4'-phospho-L-tyrosine}
References, PMID: 7513703, 8505282, 7642582
Leads to: step 25, step 26

(22) Complex assembly
Reaction: SHP2 (PTPN11) + afadin (AFDN) {phosphorylated residue} → afadin/SHP2 {active}
Where:
  afadin/SHP2 {active} = complex of afadin (AFDN) {phosphorylated residue}, SHP2 (PTPN11) {active}
References, PMID: 17971444
Leads to: step 23

(23)
Reaction: PDGF-BB/PDGFRB (dimer) {active, form 1} → PDGF-BB/PDGFRB (dimer) {inactive, form 1}
Takes place in: integral to membrane
Catalyst: afadin/SHP2 {active}
Activators (+): the process protein tyrosine phosphatase activity
Where:
  PDGF-BB/PDGFRB (dimer) {inactive, form 1} = complex of 2 PDGFB, 2 PDGFRB {O4'-phospho-L-tyrosine at 579, O4'-phospho-L-tyrosine at 581, O4'-phospho-L-tyrosine at 716, O4'-phospho-L-tyrosine at 763, O4'-phospho-L-tyrosine at 775, O4'-phospho-L-tyrosine at 857, O4'-phospho-L-tyrosine at 1009, O4'-phospho-L-tyrosine at 1021}
References, PMID: 7545675, 17971444, 11896619

(24)
Reaction: SHP2 (PTPN11) → SHP2 (PTPN11) {active, O4'-phospho-L-tyrosine}
Catalyst: IL6/IL6RA/gp130 (dimer)/JAK1/JAK1/LMO4 {active, form 1} [integral to membrane]
Where:
  IL6/IL6RA/gp130 (dimer)/JAK1/JAK1/LMO4 {active, form 1} = complex of 2 JAK1 {O4'-phospho-L-tyrosine at 1022, O4'-phospho-L-tyrosine at 1023}, 2 gp130 (IL6ST) {active, O4'-phospho-L-tyrosine at 759, O4'-phospho-L-tyrosine at 767, O4'-phospho-L-tyrosine at 814, O4'-phospho-L-tyrosine at 905, O4'-phospho-L-tyrosine at 915}, LMO4, 2 IL6RA, 2 IL6
References, PMID: 9794795
Leads to: step 25, step 26

(25)
Inputs: SHP2 (PTPN11) {active, O4'-phospho-L-tyrosine}

(26)
Inputs: SHP2 (PTPN11) {active, O4'-phospho-L-tyrosine}

(27) Complex assembly
Reaction: SHP2 (PTPN11) + GAB1 + Grb2 + FGFR/FGF/Syndecan-2/FRS2 → SHP2/GAB/GRB2/FRS2/FGFR/FGF/Syndecan-2 {form 1}
Where:
  FGFR/FGF/Syndecan-2/FRS2 = complex of Frs2 {O4'-phospho-L-tyrosine}, Syndecan-2 (SDC2), 2 FGFR (FGFR3), 2 FGF (FGFR2)
  SHP2/GAB/GRB2/FRS2/FGFR/FGF/Syndecan-2 {form 1} = complex of Syndecan-2 (SDC2), 2 FGFR (FGFR3), SHP2 (PTPN11) {O4'-phospho-L-tyrosine}, GAB1 {O4'-phospho-L-tyrosine at 446, O4'-phospho-L-tyrosine at 472, O4'-phospho-L-tyrosine at 589}, 2 FGF (FGFR2), Frs2, Grb2
References, PMID: 14534538, 11353842, 15569927, 9045692
Leads to: step 28

(28) Complex assembly
Inputs: SHP2/GAB/GRB2/FRS2/FGFR/FGF/Syndecan-2 {form 1}

(29) Complex assembly
Reaction: SHP2 (PTPN11) + Tie2/Ang1 {active} → Tie2/Ang1/SHP2 {active}
Where:
  Tie2/Ang1 {active} = complex of 2 Tie2 (TEK) {active, O4'-phospho-L-tyrosine at 992, O4'-phospho-L-tyrosine at 1102, O4'-phospho-L-tyrosine at 1108}, 2 Ang1 (ANGPT1)
  Tie2/Ang1/SHP2 {active} = complex of 2 Tie2 (TEK) {active, O4'-phospho-L-tyrosine at 992, O4'-phospho-L-tyrosine at 1102, O4'-phospho-L-tyrosine at 1108}, SHP2 (PTPN11) {O4'-phospho-L-tyrosine}, 2 Ang1 (ANGPT1)
References, PMID: 14749497, 15985432
Leads to: step 30

(30) Complex assembly
Inputs: Tie2/Ang1/SHP2 {active}

(31) Complex assembly
Reaction: PKA (PRKACA) + SHP2 (PTPN11) + eNOS (NOS3) [plasma membrane] + GAB1 [cytoplasm] → GAB1/SHP2/PKA/eNOS
Catalyst: VEGFR2 (dimer)/VEGFA (dimer) {active, form 3} [integral to membrane]
Where:
  GAB1/SHP2/PKA/eNOS = complex of SHP2 (PTPN11), eNOS (NOS3) {active}, PKA (PRKACA) {active}, GAB1
  VEGFR2 (dimer)/VEGFA (dimer) {active, form 3} = complex of 2 VEGFR2 (KDR) {O4'-phospho-L-tyrosine at 801, O4'-phospho-L-tyrosine at 951, O4'-phospho-L-tyrosine at 1054, O4'-phospho-L-tyrosine at 1059, O4'-phospho-L-tyrosine at 1175, O4'-phospho-L-tyrosine at 1214, O4'-phospho-L-tyrosine at 1305, O4'-phospho-L-tyrosine at 1309, O4'-phospho-L-tyrosine at 1319}, 2 VEGFA
References, PMID: 21282639
Leads to: step 32

(32)
Reaction: O2 + L-arginine [cytoplasm] + NADPH → NO + L-citrulline + NADP
Catalyst: GAB1/SHP2/PKA/eNOS
References, PMID: 21282639

(33) Transport with reaction
Reaction: SHP2 (PTPN11) → SHP2 (PTPN11) {active, O4'-phospho-L-tyrosine} [nucleus]
Catalyst: IFN-gamma/IFN-gammaR/JAK1/JAK1/JAK2/JAK2 {active}
Where:
  IFN-gamma/IFN-gammaR/JAK1/JAK1/JAK2/JAK2 {active} = complex of 2 IFN-gamma (IFNG), 2 JAK1 {O4'-phospho-L-tyrosine at 1022, O4'-phospho-L-tyrosine at 1023}, 2 IFNGR1 {O4'-phospho-L-tyrosine at 440}, 2 Jak2 {O4'-phospho-L-tyrosine at 1007, O4'-phospho-L-tyrosine at 1008}
References, PMID: 12270932
Leads to: step 34

(34) Complex assembly
Reaction: STAT1 (dimer) {active, form 5} + SHP2 (PTPN11) {active, O4'-phospho-L-tyrosine} → STAT1 (dimer)/SHP2 {inactive, form 1}
Takes place in: nucleus
Where:
  STAT1 (dimer) {active, form 5} = complex of 2 STAT1 {O4'-phospho-L-tyrosine at 701, O-phospho-L-serine at 727}
  STAT1 (dimer)/SHP2 {inactive, form 1} = complex of 2 STAT1 {O-phospho-L-serine at 727}, SHP2 (PTPN11) {active, O4'-phospho-L-tyrosine}
References, PMID: 12270932, 10022928

(35)
Inputs: SHP2 (PTPN11)

(36)
Inputs: SHP2 (PTPN11)

Genes (60): AFDN, ANGPT1, ARHGAP35, BDNF, EGF, EGFR, FGFR2, FGFR3, FRS2, FRS3, GAB1, GAB2, GNAI1, GNAI3, GRB2, HRAS, IFNG, IFNGR1, IGF1R, IL2, IL2RA, IL2RB, IL2RG, IL6, IL6R, IL6ST, IRS1, JAK1, JAK2, JAK3, KDR, KRAS, LCK, LMO4, MAP2K1, MAP2K2, NGF, NOS3, NRAS, NTF3, NTF4, NTRK1, NTRK2, NTRK3, P01343, PAG1, PDGFB, PDGFRB, PIK3CA, PIK3R1, PRKACA, PTPN11, RAF1, RHOA, SDC2, SHC1, SOS1, STAT1, TEK, VEGFA

Pathway: SHP2 signaling
NCI-Nature Pathway Interaction Database shp2_pathway